Reaction: pyridoxine (MNXM419) + phosphate (MNXM9) = pyridoxine 5'-phosphate (MNXM454) + H2O (WATER)
Mass and charge balanced.
Compounds:
- pyridoxine (MNXM419; chebi:16709), C8H11NO3, charge 0, SMILES CC1=NC=C(CO)C(CO)=C1O
- phosphate (MNXM9; chebi:43474), HO4P, charge -2, SMILES [H]OP(=O)([O-])[O-]
- pyridoxine 5'-phosphate (MNXM454; chebi:58589), C8H10NO6P, charge -2, SMILES CC1=C(O)C(CO)=C(COP(=O)([O-])[O-])C=N1
- H2O (WATER; mnx:WATER), H2O, charge 0, SMILES [H]O[H]

The same reaction in each source database:
- BiGG: Phosphate + Pyridoxine = H2O H2O + Pyridoxine 5'-phosphate
- KEGG: Pyridoxine + Orthophosphate <=> Pyridoxine phosphate + H2O
- MetaCyc: pyridoxine 5'-phosphate + H2O => pyridoxine + phosphate
- Rhea: pyridoxine 5'-phosphate + H2O = pyridoxine + phosphate
- SABIO-RK: Phosphate + Pyridoxine = H2O + Pyridoxine phosphate
- ModelSEED: Phosphate + Pyridoxol = H2O + Pyridoxine phosphate
- ModelSEED: H2O + Pyridoxine phosphate = Phosphate + Pyridoxol
- VMH: Water + Pyridoxine 5-phosphate => hydrogenphosphate + Pyridoxine

Names: Pyridoxine 5-phosphate phosphatase; pyridoxine-5'-phosphate phosphohydrolase; R01911; rxn676_p; pyridoxal phosphatase
EC numbers: 3.1.3.74 (pyridoxal phosphatase)
Source identifiers: BiGG PDXPP, KEGG R01911, MetaCyc RXN-14181, Rhea 25112, SABIO-RK 1965, ModelSEED rxn01398, ModelSEED rxn33691, VMH PDXPP
MetaNetX MNXR102440
